Drug: Vofopitant dihydrochloride (USAN)
KEGG drug D06317

## Properties
* Formula: C21H23F3N6O. 2HCl
* Exact mass: 504.1419
* Mol weight: 505.36

## Efficacy
* Anti-emetic, Neurokinin NK1 antagonist

## Targets
* TACR1 (NK1R)

## Pathways of the targets
* Neuroactive ligand-receptor interaction (hsa04080)

## Classification
* Target-based classification of drugs > G Protein-coupled receptors > Rhodopsin family > Tachykinin > TACR1 (NK1R)

## Cross-references
* CAS: 168266-51-1
* PubChem: 47207974
* LigandBox: D06317
